Pathway figure: Rho/Rho-Associated Coiled-Coil Forming Kinase Pathway as Therapeutic Targets for Statins in Atherosclerosis
Paper: Rho/Rho-Associated Coiled-Coil Forming Kinase Pathway as Therapeutic Targets for Statins in Atherosclerosis. Naoki Sawada, et al. Antioxid Redox Signal. 2014 Mar 10;20(8):1251-1267. PMC3934442, FIG. 6.
Automatic matches of the figure's words to Homo sapiens gene names (unchecked): RHOD, ROCK1, ROCK2, IRS1

Caption: Role of Rho/ROCK in the etiology of insulin resistance. Experimental evidence in cultured cells and mice show conflicting results, between different models, for the effect of Rho/ROCK on insulin sensitivity. While ROCK phosphorylation of IRS-1 at Ser307 negatively impacts insulin signaling (left), ROCK phosphorylation of IRS-1 at Ser632/635 enhances insulin signaling (right). IRS-1, insulin receptor substrate 1.
